Organism: Streptococcus pyogenes serotype M1

Member: tRNA (guanine-N(7)-)-methyltransferase, gene trmB (SPy_1726), UniProt P67504, EC 2.1.1.33
  guanosine(46) in tRNA + S-adenosyl-L-methionine = N(7)-methylguanosine(46) in tRNA + S-adenosyl-L-homocysteine [RHEA:42708]
  Function: Catalyzes the formation of N(7)-methylguanine at position 46 (m7G46) in tRNA.
  Evidence for the pathway: by sequence model

Pathway: N(7)-methylguanine-tRNA biosynthesis (trna modification) in Streptococcus pyogenes serotype M1.
